Reaction: 1-16:0-2-lysophosphatidylcholine + (9Z,12Z)-octadecadienoyl-CoA = Phosphatidylcholine(16:0/18:2(9Z,12Z)) + CoA
Not balanced or not checked.

The same reaction in each source database:
- BiGG: Coenzyme A + Phosphatidylcholine(16:0/18:2(9Z,12Z)) = Linoleic coenzyme A + 1-16:0-2-lysophosphatidylcholine

Names: 2-lysophosphatidylcholine O-acyl transferase (16:0/18:2(9Z,12Z))

Source identifiers: BiGG LPCAT_PALM_LNA_sn2_c
MetaNetX MNXR159322
